Source: MetaCyc pathway diagram

Processes:
1. H+ + NAD(P)H + O2 + (4R)-limonene => a (4R)-1,2-epoxymenth-8-ene + H2O + NAD(P)+
   catalysed by: LimB
2. H2O + a (4R)-1,2-epoxymenth-8-ene => (1S,2S,4R)-limonene-1,2-diol
   catalysed by: LimA (inhibited by valpromide, hexylamine, hexanamide)
3. oxidized DCPIP + (1S,2S,4R)-limonene-1,2-diol => H+ + reduced DCPIP + (1S,4R)-1-hydroxymenth-8-en-2-one
   catalysed by: LimC
4. NAD+ + (1S,2S,4R)-limonene-1,2-diol => H+ + NADH + (1S,4R)-1-hydroxymenth-8-en-2-one
5. O2 + NADPH + H+ + (1S,4R)-1-hydroxymenth-8-en-2-one => H2O + NADP+ + (4R)-7-hydroxy-4-isoprenyl-7-methyl-2-oxo-oxepanone
   catalysed by: monocyclic monoterpene ketone monooxygenase (needs or is activated by Zn2+, FAD) (inhibited by Hg2+)
6. (4R)-7-hydroxy-4-isoprenyl-7-methyl-2-oxo-oxepanone => (3R)-3-isopropenyl-6-oxoheptanoate + H+
7. coenzyme A + (3R)-3-isopropenyl-6-oxoheptanoate + ATP => ADP + phosphate + (3R)-3-isopropenyl-6-oxoheptanoyl-CoA
   catalysed by: 3-isopropenyl-6-oxoheptanoyl-CoA synthetase

Pathway name: limonene degradation I (D-limonene)

Identifier: PWY-5923
